# Putative nicotinamide N-methyltransferase (NNT1, YLR285W, UniProt Q05874)

Organism: Saccharomyces cerevisiae S288C
EC: 2.1.1.-
Location: Cytoplasm
General function: Involved in nicotinamide N-methyltransferase activity
Specific function: Putative nicotinamide N-methyltransferase involved in rDNA silencing and in lifespan determination

## Pathways
Nicotinate and nicotinamide metabolism (ec00760)

## Reactions
Niacinamide + S-Adenosylmethionine => 1-Methylnicotinamide + S-Adenosylhomocysteine

## Metabolites
S-Adenosylhomocysteine; Niacinamide; S-Adenosylmethionine; 1-Methylnicotinamide; S-Adenosyl-L-methionine

## References
PMID 9169871, PMID 17322287, PMID 12736687, PMID 14562095, PMID 14562106